SLC25A2 (solute carrier family 25 (mitochondrial carrier; ornithine transporter) member 2)
Signalling relations curated in SPIKE. Organism: Homo sapiens.

- Interacts with: MCM10 (Y2H) [PMID 11095689]; ORC4 [PMID 15232106]; CDC6 [PMID 15232106]; RNF8 (IP) [PMID 18001825]; MCM3 [PMID 12364596]; MCM2 [PMID 15232106]; CDC5L [PMID 15232106]; ORC5 [PMID 15232106]; SLC25A15 [PMID 15232106]